Reaction: O2 + beta-Carotene <-> beta-Ionone + 10'-apo-beta-Carotenal (SABIO-RK)
KEGG Reaction: R10559
MetaNetX Reaction: MNXR150872
Rhea Reaction: 26392 26390 26391 26389
MetaCyc Reaction: RXN-10741

Arabidopsis thaliana: carotenoid-9',10'-cleaving dioxygenase (EC 1.13.11.71), CCD7 (Q7XJM2). Source: The biochemical characterization of two carotenoid cleavage enzymes from Arabidopsis indicates that a carotenoid-derived compound inhibits lateral branching (PMID 15342640).
  beta-Carotene + O2 => beta-Ionone + 10'-apo-beta-Carotenal; tissue seedling; rate law Michaelis-Menten; recombinant; pH 7; Km(beta-Carotene) 1.52e-05 M, Vmax 7.5e-11 mol s^-1 g^-1
  O2 + beta-Carotene => 10'-apo-beta-Carotenal + beta-Ionone; tissue seedling; rate law Michaelis-Menten; recombinant; pH 7; Km(beta-Carotene) 2e-05 M, Vmax 1.683e-10 mol s^-1 g^-1